MNXR154535: Metabolism (Formation/Degradation) of AlaHisAla

Reaction: 2 L-alanine (MNXM1105732) + L-histidine (MNXM1107769) = Ala-His-Ala (MNXM744602) + 2 H2O (WATER)
Mass and charge balanced.
Compounds:
- L-alanine (MNXM1105732; chebi:57972), C3H7NO2, charge 0, SMILES C[C@H]([NH3+])C(=O)[O-]
- L-histidine (MNXM1107769; chebi:57595), C6H9N3O2, charge 0, SMILES [NH3+][C@@H](CC1=CNC=N1)C(=O)[O-]
- Ala-His-Ala (MNXM744602; chebi:158202), C12H19N5O4, charge 0, SMILES C[C@H](N)C(=O)N[C@@H](CC1=CN=CN1)C(=O)N[C@@H](C)C(=O)O
- H2O (WATER; mnx:WATER), H2O, charge 0, SMILES [H]O[H]

The same reaction in each source database:
- BiGG ALAHISALAr (Metabolism (Formation/Degradation) of AlaHisAla): 2 L-Alanine + L-Histidine = 2 H2O H2O + Alanyl-Histidyl-Alanine
- VMH ALAHISALAr: 2 Water + Alanyl-Histidyl-Alanine => 2 L-alanine + L-histidine
